A mathematical model


Rules and equations
- d(R)/dt = f1 - delta_R * R
- d(U)/dt = f2 + d01 * B1 + d12 * B2 - (delta_U * U + alpha0 * P * U + alpha1 * B1 * U)
- d(B1)/dt = alpha0 * P * U + d12 * B2 - (d01 * B1 + delta_b1 * B1 + alpha1 * B1 * U)
- d(B2)/dt = alpha1 * B1 * U - (d12 * B2 + delta_b2 * B2)
- d(x)/dt = s * (P - P0) / (P + P1) - delta_x * x
- P = P0 + PE * q
- q = {0 if time < ti; 1 - exp((-G) * (time - ti)) if time < T + ti and time >= ti; otherwise exp(G * T - 1) * exp(G * (time - ti))}
- f1 = a0 * (1 - B2 / (b + B2)) + x * (1 - exp((-x) / a)) * B2 / (b0 + B2)
- f2 = kappa * R / (kappa0 + R)

Parameters
R = 1 nanomolar; delta_R = 1.905 first order rate constant; U = 1 nanomolar; delta_U = 7.5 first order rate constant; B1 = 1 nanomolar; delta_b1 = 7.5 first order rate constant; B2 = 1 nanomolar; delta_b2 = 50 first order rate constant; PE = 20.55 nanomolar; G = 35.6 first order rate constant; ti = 1 day; T = 9 day
a = 358000 flux; a0 = 23300 flux; b = 100 nanomolar; b0 = 263 nanomolar; x = 1 flux; P1 = 20 nanomolar; s = 371000 nanomolar day2; delta_x = 0.207 first order rate constant; kappa = 240000 flux; kappa0 = 6550 nanomolar; alpha0 = 4.15 per nanomolar day; alpha1 = 3.02 per nanomolar day
d01 = 13 first order rate constant; d12 = 4720 first order rate constant; P0 = 0.25 nanomolar

This is Sobaleva2005_ProlactinRegulation (BioModels MODEL7896869925).

Publication: PMID 15757685

This a model from the article:
Mathematical modelling of prolactin-receptor interaction and the corollary for prolactin receptor gene expression in skin
Soboleva TK, Vetharaniam I, Nixon AJ, Montenegro R, Pearson AJ, Sneyd J. J Theor Biol. (2005) 234(2); 289-98 15757685 ,
Abstract:
A mathematical model of prolactin regulating its own receptors was developed, and compared with experimental data on a qualitative level. The model incorporates the kinetics of prolactin-receptor interactions and subsequent signalling by prolactin-receptor dimers to regulate the production of receptor mRNA and hence the receptor population. The model relates changes in plasma prolactin concentration to prolactin receptor (PRLR) gene expression, and can be used for predictive purposes. The cell signalling that leads to the activation of target genes, and the mechanisms for regulation of transcription, were treated empirically in the model. The model's parameters were adjusted so that model simulations agreed with experimentally observed responses to administration of prolactin in sheep. In particular, the model correctly predicts insensitivity of receptor mRNA regulation to a series of subcutaneous injections of prolactin, versus sensitivity to prolonged infusion of prolactin. In the latter case, response was an acute down-regulation followed by a prolonged up-regulation of mRNA, with the magnitude of the up-regulation increasing with the duration of infusion period. The model demonstrates the feasibility of predicting the in vivo response of prolactin target genes to external manipulation of plasma prolactin, and could provide a useful tool for identifying optimal prolactin treatments for desirable outcomes.
This model was taken from the CellML repository and automatically converted to SBML.
The original model was: soboleva, vetharaniam, nixon, montenegro, pearson, sneyd, 2005, version01
The original CellML model was created by:
Lloyd, Catherine, May
c.lloyd(at)auckland.ac.nz
The University of Auckland
Auckland Bioengineering Institute